Arabidopsis thaliana: enzymatic reactions outside pathways, EC 1.16

Source: AraCyc

Reactions:
- 2 Fe(III)-siderophore + NADH + H+ => 2 siderophore + NAD+ + 2 Fe2+ (EC 1.16.1.7; RXN-20768)
   enzyme: ferric-chelate reductase (NADH), encoded by AT5G49730
   enzyme: ferric-chelate reductase, encoded by FRD1 (AT1G01580), FRO5 (AT5G23990), AT1G23020
   enzyme: Ferric reduction oxidase 4, encoded by AT5G23980
   enzyme: Ferric reduction oxidase 8, mitochondrial, encoded by AT5G50160
   enzyme: Ferric reduction oxidase 7, chloroplastic, encoded by AT5G49740; evidence: PMID 16006655. Note: A cDNA clone encoding a ferric chelate reductase was isolated from Arabidopsis. The cDNA was recombinantly expressed in yeast and the transcript was shown to increase the iron reduction activity in yeast [PMID 16006655].
- 4 Fe2+ + 4 H+ + dioxygen => 4 Fe3+ + 2 H2O (EC 1.16.3.1; RXN0-1483)
   enzyme: ferroxidase, encoded by AT5G01600, AT2G40300, AT3G56090, AT3G11050, AT4G03240
